Reaction: trans-1,2-dichloroethene = chloroethene + chloride
Not balanced or not checked.
Compounds:
- trans-1,2-dichloroethene (MNXM729299; chebi:29027), C2H2Cl2, charge 0, SMILES Cl/C=C/Cl
- chloroethene (MNXM732238; chebi:28509), C2H3Cl, charge 0, SMILES C=CCl
- chloride (MNXM735978; chebi:17996), Cl, charge -1, SMILES [Cl-]

The same reaction in each source database:
- KEGG: trans-1,2-Dichloroethene + 2 H+ <=> Vinyl chloride + Hydrochloric acid
- ModelSEED: H+ + trans-1,2-Dichloroethene = Cl- + Chloroethylene

Names: R05502; trans-1,2-dichloroethene reductive dehalogenase activity; trans-1,2-dichloroethylene reductive dehalogenase activity
EC numbers: 1.97.1.-
Source identifiers: KEGG R05502, ModelSEED rxn03793
MetaNetX MNXR109638
